Bempedoic acid and ezetimibe
KEGG drug D11794
Also called: Nexlizet (TN)

Efficacy:
Antidyslipidemia

Diseases:
Heterozygous familial hypercholesterolemia

Classification:
Anatomical Therapeutic Chemical (ATC) classification > C CARDIOVASCULAR SYSTEM > C10 LIPID MODIFYING AGENTS > C10B LIPID MODIFYING AGENTS, COMBINATIONS > C10BA Combinations of various lipid modifying agents > C10BA10 Bempedoic acid and ezetimibe
USP drug classification > Cardiovascular Agents > Cardiovascular Agents, Combinations > Bempedoic Acid/ Ezetimibe
New drug approvals in Europe [br08329.html] > European public assessment reports (EPAR) authorised medicine

Comment:
ATC code: C10BA10
Product: D11794<US>

Cross-references:
PubChem: 405226660
